Geranyl diphosphate biosynthesis in Arabidopsis thaliana (Mouse-ear cress)

Class: Isoprenoid biosynthesis

Sub-pathway: geranyl diphosphate from dimethylallyl diphosphate and isopentenyl diphosphate
Step 1 of 1: Geranylgeranyl pyrophosphate synthase 7, chloroplastic, gene At2g18620, UniProt Q9ZU77, EC 2.5.1.-, 2.5.1.1, 2.5.1.29, 2.5.1.10
  isopentenyl diphosphate + dimethylallyl diphosphate = (2E)-geranyl diphosphate + diphosphate [RHEA:22408]
  isopentenyl diphosphate + (2E)-geranyl diphosphate = (2E,6E)-farnesyl diphosphate + diphosphate [RHEA:19361]
  isopentenyl diphosphate + (2E,6E)-farnesyl diphosphate = (2E,6E,10E)-geranylgeranyl diphosphate + diphosphate [RHEA:17653]
  Cofactors: Mg(2+)
  Location: Plastid, chloroplast
Step 1 of 1: Putative geranylgeranyl pyrophosphate synthase 8, chloroplastic, gene At3g14510, UniProt Q9LRR0, EC 2.5.1.-, 2.5.1.1, 2.5.1.29, 2.5.1.10
  isopentenyl diphosphate + dimethylallyl diphosphate = (2E)-geranyl diphosphate + diphosphate [RHEA:22408]
  isopentenyl diphosphate + (2E)-geranyl diphosphate = (2E,6E)-farnesyl diphosphate + diphosphate [RHEA:19361]
  isopentenyl diphosphate + (2E,6E)-farnesyl diphosphate = (2E,6E,10E)-geranylgeranyl diphosphate + diphosphate [RHEA:17653]
  Cofactors: Mg(2+)
  Location: Plastid, chloroplast
  Function: Catalyzes the trans-addition of the three molecules of IPP onto DMAPP to form geranylgeranyl pyrophosphate.
Step 1 of 1: Geranylgeranyl pyrophosphate synthase 10, mitochondrial, gene At3g20160, UniProt Q9LJY2, EC 2.5.1.-, 2.5.1.1, 2.5.1.29, 2.5.1.10
  isopentenyl diphosphate + dimethylallyl diphosphate = (2E)-geranyl diphosphate + diphosphate [RHEA:22408]
  isopentenyl diphosphate + (2E)-geranyl diphosphate = (2E,6E)-farnesyl diphosphate + diphosphate [RHEA:19361]
  isopentenyl diphosphate + (2E,6E)-farnesyl diphosphate = (2E,6E,10E)-geranylgeranyl diphosphate + diphosphate [RHEA:17653]
  Cofactors: Mg(2+)
  Location: Mitochondrion
Step 1 of 1: Geranylgeranyl pyrophosphate synthase 11, chloroplastic, gene At3g29430, UniProt Q9LIA0, EC 2.5.1.-, 2.5.1.1, 2.5.1.29, 2.5.1.10
  isopentenyl diphosphate + dimethylallyl diphosphate = (2E)-geranyl diphosphate + diphosphate [RHEA:22408]
  isopentenyl diphosphate + (2E)-geranyl diphosphate = (2E,6E)-farnesyl diphosphate + diphosphate [RHEA:19361]
  isopentenyl diphosphate + (2E,6E)-farnesyl diphosphate = (2E,6E,10E)-geranylgeranyl diphosphate + diphosphate [RHEA:17653]
  Cofactors: Mg(2+)
  Location: Plastid, chloroplast
  Function: Catalyzes the trans-addition of the three molecules of IPP onto DMAPP to form geranylgeranyl pyrophosphate.
Step 1 of 1: Geranylgeranyl pyrophosphate synthase 12, chloroplastic, gene At3g32040, UniProt Q9LHR4, EC 2.5.1.-, 2.5.1.1, 2.5.1.29, 2.5.1.10
  isopentenyl diphosphate + dimethylallyl diphosphate = (2E)-geranyl diphosphate + diphosphate [RHEA:22408]
  isopentenyl diphosphate + (2E)-geranyl diphosphate = (2E,6E)-farnesyl diphosphate + diphosphate [RHEA:19361]
  isopentenyl diphosphate + (2E,6E)-farnesyl diphosphate = (2E,6E,10E)-geranylgeranyl diphosphate + diphosphate [RHEA:17653]
  Cofactors: Mg(2+)
  Location: Plastid, chloroplast
  Function: Catalyzes the trans-addition of the three molecules of IPP onto DMAPP to form geranylgeranyl pyrophosphate.
Step 1 of 1: Farnesyl pyrophosphate synthase 1, mitochondrial, gene FPS1 (At5g47770), UniProt Q09152, EC 2.5.1.10, 2.5.1.1
  isopentenyl diphosphate + dimethylallyl diphosphate = (2E)-geranyl diphosphate + diphosphate [RHEA:22408]
  isopentenyl diphosphate + (2E)-geranyl diphosphate = (2E,6E)-farnesyl diphosphate + diphosphate [RHEA:19361]
  Cofactors: Mg(2+)
  Location: Mitochondrion. Cytoplasm
Step 1 of 1: Farnesyl pyrophosphate synthase 2, gene FPS2 (At4g17190), UniProt Q43315, EC 2.5.1.10, 2.5.1.1
  isopentenyl diphosphate + dimethylallyl diphosphate = (2E)-geranyl diphosphate + diphosphate [RHEA:22408]
  isopentenyl diphosphate + (2E)-geranyl diphosphate = (2E,6E)-farnesyl diphosphate + diphosphate [RHEA:19361]
  Cofactors: Mg(2+)
  Location: Cytoplasm
Step 1 of 1: Geranylgeranyl pyrophosphate synthase 3, chloroplastic, gene GGPP3 (At3g14550), UniProt Q9LUD9, EC 2.5.1.-, 2.5.1.1, 2.5.1.29, 2.5.1.10
  isopentenyl diphosphate + dimethylallyl diphosphate = (2E)-geranyl diphosphate + diphosphate [RHEA:22408]
  isopentenyl diphosphate + (2E)-geranyl diphosphate = (2E,6E)-farnesyl diphosphate + diphosphate [RHEA:19361]
  isopentenyl diphosphate + (2E,6E)-farnesyl diphosphate = (2E,6E,10E)-geranylgeranyl diphosphate + diphosphate [RHEA:17653]
  Cofactors: Mg(2+)
  Location: Plastid, chloroplast
  Function: Catalyzes the trans-addition of the three molecules of IPP onto DMAPP to form geranylgeranyl pyrophosphate.
Step 1 of 1: Geranylgeranyl pyrophosphate synthase 4, gene GGPP4 (At2g18640), UniProt Q9SLG2, EC 2.5.1.-, 2.5.1.10, 2.5.1.1, 2.5.1.29
  isopentenyl diphosphate + dimethylallyl diphosphate => (2E)-geranyl diphosphate + diphosphate [RHEA:22408] PMID:10759500, PMID:23729351
  isopentenyl diphosphate + (2E)-geranyl diphosphate => (2E,6E)-farnesyl diphosphate + diphosphate [RHEA:19361] PMID:10759500, PMID:23729351
  isopentenyl diphosphate + (2E,6E)-farnesyl diphosphate => (2E,6E,10E)-geranylgeranyl diphosphate + diphosphate [RHEA:17653] PMID:10759500, PMID:23729351
  Cofactors: Mg(2+)
  Location: Endoplasmic reticulum
  Function: Catalyzes the trans-addition of the three molecules of isopentenyl diphosphate (IPP) onto dimethylallyl diphosphate (DMAPP) to form geranylgeranyl diphosphate.
  Evidence for the pathway: curator inference
Step 1 of 1: Geranylgeranyl pyrophosphate synthase 6, mitochondrial, gene GGPP6 (At1g49530), UniProt O22043, EC 2.5.1.-, 2.5.1.1, 2.5.1.29, 2.5.1.10
  isopentenyl diphosphate + dimethylallyl diphosphate = (2E)-geranyl diphosphate + diphosphate [RHEA:22408]
  isopentenyl diphosphate + (2E)-geranyl diphosphate = (2E,6E)-farnesyl diphosphate + diphosphate [RHEA:19361]
  isopentenyl diphosphate + (2E,6E)-farnesyl diphosphate => (2E,6E,10E)-geranylgeranyl diphosphate + diphosphate [RHEA:17653] PMID:9349257
  Cofactors: Mg(2+)
  Location: Mitochondrion
  Function: Catalyzes the trans-addition of the three molecules of IPP onto DMAPP to form geranylgeranyl pyrophosphate.
Step 1 of 1: Heterodimeric geranylgeranyl pyrophosphate synthase large subunit 1, chloroplastic, gene GGPPS1 (At4g36810), UniProt P34802, EC 2.5.1.-, 2.5.1.1, 2.5.1.29, 2.5.1.10
  isopentenyl diphosphate + dimethylallyl diphosphate = (2E)-geranyl diphosphate + diphosphate [RHEA:22408]
  isopentenyl diphosphate + (2E)-geranyl diphosphate = (2E,6E)-farnesyl diphosphate + diphosphate [RHEA:19361]
  isopentenyl diphosphate + (2E,6E)-farnesyl diphosphate => (2E,6E,10E)-geranylgeranyl diphosphate + diphosphate [RHEA:17653] PMID:10759500
  Cofactors: Mg(2+)
  Location: [Isoform 1]: Plastid, chloroplast. [Isoform 2]: Cytoplasm
  Function: Heterodimeric geranyl(geranyl)-diphosphate (GPP) synthase large subunit. In vitro, the large subunit catalyzes mainly the trans-addition of the three molecules of IPP onto DMAPP to form geranylgeranyl pyrophosphate while the small subunit alone is inactive. Upon association of the two subunits, the product profile changes and the production of gerany-diphosphate is strongly increased.
Step 1 of 1: Heterodimeric geranylgeranyl pyrophosphate synthase large subunit 2, gene GGPPS2 (At2g23800), UniProt O04046, EC 2.5.1.-, 2.5.1.1, 2.5.1.29, 2.5.1.10
  isopentenyl diphosphate + dimethylallyl diphosphate = (2E)-geranyl diphosphate + diphosphate [RHEA:22408]
  isopentenyl diphosphate + (2E)-geranyl diphosphate = (2E,6E)-farnesyl diphosphate + diphosphate [RHEA:19361]
  isopentenyl diphosphate + (2E,6E)-farnesyl diphosphate => (2E,6E,10E)-geranylgeranyl diphosphate + diphosphate [RHEA:17653] PMID:9150607
  Cofactors: Mg(2+)
  Location: Endoplasmic reticulum
  Function: Heterodimeric geranyl(geranyl)-diphosphate (GPP) synthase large subunit. In vitro, the large subunit catalyzes mainly the trans-addition of the three molecules of IPP onto DMAPP to form geranylgeranyl pyrophosphate while the small subunit alone is inactive. Upon association of the two subunits, the product profile is not changed.
Step 1 of 1: Geranylgeranyl pyrophosphate synthase 9, chloroplastic, gene GGPPS9 (At3g14530), UniProt Q9LUE1, EC 2.5.1.-, 2.5.1.1, 2.5.1.29, 2.5.1.10
  isopentenyl diphosphate + dimethylallyl diphosphate = (2E)-geranyl diphosphate + diphosphate [RHEA:22408]
  isopentenyl diphosphate + (2E)-geranyl diphosphate = (2E,6E)-farnesyl diphosphate + diphosphate [RHEA:19361]
  isopentenyl diphosphate + (2E,6E)-farnesyl diphosphate = (2E,6E,10E)-geranylgeranyl diphosphate + diphosphate [RHEA:17653]
  Cofactors: Mg(2+)
  Location: Plastid, chloroplast
